A compound

## Properties
Formula: C11H14O2S
Exact mass: 210.0715
Mol weight: 210.29

Name of this compound: Thiolactomycin
KEGG compound C11165

## Cross-references
CAS: 82079-32-1
PubChem: 13347
KNApSAcK: C00018418
PDB-CCD: TLM[PDBj]
NIKKAJI: J18.565E
